brinzolamide
Type: synthetic organic, approved drug

Targets:
carbonic anhydrase 1 [CA1] (inhibitor, inhibition; pKi 4.3; human; PMID 23965175)
carbonic anhydrase 12 [CA12] (inhibitor, inhibition; pKi 8.5; human; PMID 15686894)
carbonic anhydrase 14 [CA14] (inhibitor, inhibition; pKi 4.2; human; PMID 1460006)
carbonic anhydrase 7 [CA7] (inhibitor, inhibition; pKi 8.6; human; PMID 23965175)